POR1 (SGD:S000005000)
Organism: Saccharomyces cerevisiae S288C
Type: Gene Ontology causal activity model

Annotated activities:
- POR1 acts in positive regulation of protein import into nucleus (input SNF1) [PMID 29359182]
- POR1 acts causally upstream of or within regulation of protein-containing complex assembly (input CPX-474) [PMID 30738703]
- POR1 acts causally upstream of or within mitochondrial protein import pathway (input AAC1) [PMID 30738704]
- POR1 acts causally upstream of or within mitochondrial protein import pathway (input DIC1) [PMID 30738704]
- POR1 acts causally upstream of or within monoatomic anion transport [PMID 30738704]
- POR1 acts in host-mediated perturbation of viral genome replication [PMID 42030118]
- POR1 acts in monoatomic ion transport [PMID 9593723]
- POR1 acts in mitochondrion organization [PMID 11488609]
- POR1 acts in apoptotic process [PMID 17822411]
- POR1 acts in positive regulation of protein import into nucleus (input GAL83) [PMID 29359182]
- POR1 acts in DNA transport [PMID 19056337]
- POR1 acts in cell redox homeostasis [PMID 18768136]
- POR1 has ubiquinone binding [PMID 28051849, PMID 38906315]
- POR1 has voltage-gated monoatomic anion channel activity [PMID 9593723]
Other statements:
- POR1 (located in cytoplasm) [PMID 22842922]
- POR1 (located in mitochondrial outer membrane) [PMID 16407407]
- POR1 (located in mitochondrial outer membrane) [PMID 16689936]
- POR1 (located in mitochondrial outer membrane) [PMID 7499333]
- POR1 (located in mitochondrion) [PMID 16823961]
- POR1 (located in mitochondrion) [PMID 16962558]
- POR1 (located in mitochondrion) [PMID 24769239]